Promazine H1-Antihistamine Blood Vessel Constriction Action Pathway (SMP0175050, PW176737)

Organism: Homo sapiens
Category: Metabolite Pathway / Drug Action

Summary:
Promazine is a weak H1-antihistamine. H1-antihistamines interfere with the agonist action of histamine at the H1 receptor and are administered to attenuate inflammatory process in order to treat conditions such as allergic rhinitis, allergic conjunctivitis, and urticaria. H1-antihistamines act on H1 receptors in T-cells to inhibit the immune response, in blood vessels to constrict dilated blood vessels, and in smooth muscles of lungs and intestines to relax those muscles. Allergies causes blood vessel dilation which causes swelling (edema) and fluid leakage. Promazine inhibits the H1 histamine receptor on blood vessel endothelial cells. This normally activates the Gq signalling cascade which activates phospholipase C which catalyzes the production of Inositol 1,4,5-trisphosphate (IP3) and Diacylglycerol (DAG). Because of the inhibition, IP3 doesn't activate the release of calcium from the sarcoplasmic reticulum, and DAG doesn't activate the release of calcium into the cytosol of the endothelial cell. This causes a low concentration of calcium in the cytosol, and it, therefore, cannot bind to calmodulin. Calcium bound calmodulin is required for the activation of the calmodulin-binding domain of nitric oxide synthase. The inhibition of nitric oxide synthesis prevents the activation of myosin light chain phosphatase. This causes an accumulation of myosin light chain-phosphate which causes the muscle to contract and the blood vessel to constrict, decreasing the swelling and fluid leakage from the blood vessels caused by allergens.

Proteins:
Protein kinase C alpha type (PRKCA, P17252); Histamine H1 receptor (HRH1, P35367); Nitric oxide synthase, endothelial (NOS3, P29474); Voltage-dependent P/Q-type calcium channel subunit alpha-1A (CACNA1A, O00555); Voltage-dependent L-type calcium channel subunit beta-1 (CACNB1, Q02641); Voltage-dependent calcium channel subunit alpha-2/delta-2 (CACNA2D2, Q9NY47); Inositol 1,4,5-trisphosphate receptor type 1 (ITPR1, Q14643); Myosin light chain 3 (MYL3, P08590); Calmodulin-1 (CALM1, P0DP23); Myosin light chain kinase, smooth muscle (MYLK, Q15746); Phospholipase; Calmodulin

Genes in the diagram:
GNAQ, PLCB1, PPP1CB

Compounds and other labels in the diagram:
Activation; Calcium; Citrulline; diacylglycerol; FAD; Flavin Mononucleotide; Histamine; Hydrogen Ion; Inhibition; Inositol 1,4,5-trisphosphate; L-Arginine; Magnesium; Manganese; NADP; NADPH; Nitric oxide; Oxygen; Phosphatidylinositol 4,5-bisphosphate; Promazine; Protein; Tetrahydrobiopterin; Water

References:
PMID 22035879, PMID 7913608, PMID 2174351, PMID 11752352, PMID 2890562, PMID 6701456, PMID 1678430, PMID 4074605, PMID 6449094, PMID 29126136, PMID 6385987, PMID 7925473, PMID 12508121, PMID 3417683, PMID 3357795, PMID 2789520, PMID 11118617